EC 1.3.99.37: 1-hydroxy-2-isopentenylcarotenoid 3,4-desaturase (BRENDA)
Reaction: dihydrobisanhydrobacterioruberin + acceptor = bisanhydrobacterioruberin + reduced acceptor
Class: Oxidoreductases > Acting on the CH-CH group of donors > With unknown physiological acceptors
Synonyms: c0507, CrtD, DDD_2394, gamma-carotene desaturase, hydroxyneurosporene desaturase
KEGG pathways: Biosynthesis of secondary metabolites; Carotenoid biosynthesis
MetaCyc pathways: 2,2'-bis-(4-hydroxy-3-methybut-2-enyl)-beta,beta-carotene monoglucoside biosynthesis; bacterioruberin biosynthesis; flexixanthin biosynthesis; spirilloxanthin and 2,2'-diketo-spirilloxanthin biosynthesis
BRENDA pathways: carotenoid biosynthesis

Steiger, S.; Astier, C.; Sandmann, G. Substrate specificity of the expressed carotenoid 3,4-desaturase from Rubrivivax gelatinosus reveals the detailed reaction sequence to spheroidene and spirilloxanthin (2000), Biochem. J., 349, 635-640.
Organisms: Rubrivivax gelatinosus
Protein: crtD (Q9JPB5)
Substrates and products: 1,1'-dihydroxy-3,4-didehydrolycopene + acceptor -> 1,1'-dihydroxy-3,4,3',4'-tetradehydrolycopene + reduced acceptor (product: 38% conversion); 1,1'-dihydroxyneurosporene + acceptor -> 1'-hydroxydemethylspheroidene + reduced acceptor (product: 39% conversion); 1-hydroxy-3',4'-didehydrolycopene + acceptor -> 1'-hydroxy-3,4,3',4'-tetradehydrolycopene + reduced acceptor (product: 28% conversion); 1-hydroxy-neurosporene + acceptor -> demethylspheroidene + reduced acceptor (product: 47% conversion); 1-hydroxylycopene + acceptor -> 1-hydroxy-3,4-didehydrolycopene + reduced acceptor (product: 33% conversion); 1-methoxy-1'-hydroxy-3,4-didehydrolycopene + acceptor <=> 1-methoxy-1'-hydroxy-3,4,3',4'-tetradehydrolycopene + reduced acceptor (product: 37% conversion); The 3,4-desaturation reaction can only occur with mono-1-hydroxy carotenoids at a psi-end group or with 1,1'-dihydroxy derivatives carrying a 3',4'-double bond. 1-OH-zeta-carotene can also be converted by the desaturase. 1-OH-neurosporene is preferred over 1-OH-lycopene. No substrates are 1'-hydroxydemethylspheroidene, 1-methoxyneurosporene, 1,1'-dihydroxylycopene
KM: 0.019 mM for 1,1'-dihydroxyneurosporene (pH 7.8, 28°C); 0.025 mM for 1-hydroxy-neurosporene (pH 7.8, 28°C); 0.04 mM for 1-hydroxylycopene (pH 7.8, 28°C)
Cloning: expression in Escherichia coli
Names used: hydroxyneurosporene desaturase

Takaichi, S.; Sasikala, C.h.; Ramana, C.h.V.; Okamura, K.; Hiraishi, A. Carotenoids in Rhodoplanes species: variation of compositions and substrate specificity of predicted carotenogenesis enzymes (2012), Curr. Microbiol., 65, 150-155.
Organisms: Rhodoplanes sp.
Substrates and products: variations in carotenoid composition found in the Rhodoplanes species might be due to modified substrate specificity of the carotenogenesis enzymes, CrtC, CrtD, and CrtF. The high content of rhodopin in Rhodoplanes cryptolactis and Rhodoplanes pokkaliisoli indicates low activity of CrtD

Yang, Y.; Yatsunami, R.; Ando, A.; Miyoko, N.; Fukui, T.; Takaichi, S.; Nakamura, S. Complete biosynthetic pathway of the C50 carotenoid bacterioruberin from lycopene in the extremely halophilic archaeon Haloarcula japonica (2015), J. Bacteriol., 197, 1614-1623.
Organisms: Haloarcula japonica
Protein: crtD (A0A0A1GKA2)
Reaction and mechanism: dihydrobisanhydrobacterioruberin + acceptor = bisanhydrobacterioruberin + reduced acceptor ((2)); dihydroisopentenyldehydrorhodopin + acceptor = isopentenyldehydrorhodopin + reduced acceptor ((1))
Natural substrates and products: dihydrobisanhydrobacterioruberin + acceptor -> bisanhydrobacterioruberin + reduced acceptor (the enzyme is involved in biosynthesis of the C50 carotenoid bacterioruberin); dihydroisopentenyldehydrorhodopin + acceptor -> isopentenyldehydrorhodopin + reduced acceptor (the enzyme is involved in biosynthesis of the C50 carotenoid bacterioruberin)
Substrates and products: dihydrobisanhydrobacterioruberin + acceptor -> bisanhydrobacterioruberin + reduced acceptor (the enzyme forms a double bond at C-3',4'); dihydroisopentenyldehydrorhodopin + acceptor -> isopentenyldehydrorhodopin + reduced acceptor (the enzyme forms a double bound at C-3,4); the enzyme forms double bonds at C-3,4 and C-3',4' of the lycopene derivatives
Function: malfunction (the deletion mutant strain DELTAc0507 shows the same growth rate as wild-type strain. The main cartotenoid products of the mutant strain are tetrahydrobisanhydrobacterioruberin and dihydroisopentenyldehydrorhodopin. When plasmid pJc0507 containing the intact c0507 gene is introduced into the DELTAc0507 strain, the transformant restores the production of bacterioruberin); metabolism (the enzyme is involved in biosynthesis of the C50 carotenoid bacterioruberin)
Names used: c0507; CrtD

Autenrieth, C.; Ghosh, R. Random mutagenesis and overexpression of rhodopin-3,4-desaturase allows the production of highly conjugated carotenoids in Rhodospirillum rubrum (2015), Arch. Biochem. Biophys., 572, 134-141.
Organisms: Rhodospirillum rubrum
Protein: Q8GDC9
Substrates and products: 3,4-didehydrorhodopin + acceptor -> 3,4,3',4'-tetradehydrorhodopin + reduced acceptor (product: asymmetric carotenoid containing 14 conjugated double bonds, produced by molecular variation of CrtD); anhydrorhodovibrin + acceptor -> 3',4'-didehydroanhydrorhodovibrin + reduced acceptor (product: asymmetric carotenoid containing 14 conjugated double bonds, produced by molecular variation of CrtD); rhodopin + acceptor -> 3,4-didehydrorhodopin + reduced acceptor; rhodovibrin + acceptor -> monodemethylated spirilloxanthin + reduced acceptor
Names used: CrtD

Ahn, J.W.; Kim, K.J. Crystal structure of 1-OH-carotenoid 3,4-desaturase from Nonlabens dokdonensis DSW-6 (2015), Enzyme Microb. Technol., 77, 29-37.
Organisms: Nonlabens dokdonensis, Nonlabens dokdonensis DSW-6
Protein: crtD (L7WC64) [Nonlabens dokdonensis, Nonlabens dokdonensis DSW-6]
Cofactors: FAD [Nonlabens dokdonensis]
Crystal structure: to 1.97 A resolution. Structure is composed of two distinct domains, an FAD-binding domain and a substrate-binding domain. The substrate-binding domain constitutes a long and hydrophobic tunnel with a length of about 40 A. The tunnel provides an appropriate substrate-binding site for the carotenoid such as 1'-OH-gamma-carotene with a length of about 35 A [Nonlabens dokdonensis]
Names used: DDD_2394 [Nonlabens dokdonensis]; gamma-carotene desaturase [Nonlabens dokdonensis]

Yang, Y.; Yatsunami, R.; Ando, A.; Miyoko, N.; Fukui, T.; Takaichi, S.; Nakamura, S. Complete biosynthetic pathway of the C50 carotenoid bacterioruberin from lycopene in the extremely halophilic archaeon Haloarcula japonica (2015), J. Bacteriol., 197, 1614-1623 .
Organisms: Haloarcula japonica
Protein: crtD (A0A0A1GKA2)
Reaction and mechanism: dihydrobisanhydrobacterioruberin + acceptor = bisanhydrobacterioruberin + reduced acceptor ((2)); dihydroisopentenyldehydrorhodopin + acceptor = isopentenyldehydrorhodopin + reduced acceptor ((1))
Natural substrates and products: dihydrobisanhydrobacterioruberin + acceptor -> bisanhydrobacterioruberin + reduced acceptor (the enzyme is involved in biosynthesis of the C50 carotenoid bacterioruberin); dihydroisopentenyldehydrorhodopin + acceptor -> isopentenyldehydrorhodopin + reduced acceptor (the enzyme is involved in biosynthesis of the C50 carotenoid bacterioruberin)
Substrates and products: dihydrobisanhydrobacterioruberin + acceptor -> bisanhydrobacterioruberin + reduced acceptor (the enzyme forms a double bond at C-3',4'); dihydroisopentenyldehydrorhodopin + acceptor -> isopentenyldehydrorhodopin + reduced acceptor (the enzyme forms a double bound at C-3,4); the enzyme forms double bonds at C-3,4 and C-3',4' of the lycopene derivatives
Function: malfunction (the deletion mutant strain DELTAc0507 shows the same growth rate as wild-type strain. The main cartotenoid products of the mutant strain are tetrahydrobisanhydrobacterioruberin and dihydroisopentenyldehydrorhodopin. When plasmid pJc0507 containing the intact c0507 gene is introduced into the DELTAc0507 strain, the transformant restores the production of bacterioruberin); metabolism (the enzyme is involved in biosynthesis of the C50 carotenoid bacterioruberin)
Names used: c0507; CrtD